Type: synthetic organic, approved drug

Targets:
1. 5-HT1A receptor [HTR1A] (agonist, full agonist; pKi 8.0-8.3; human; PMID 9760039, 8935801)
2. 5-HT1B receptor [HTR1B] (agonist, full agonist; pKi 8.1; human; PMID 8935801)
3. 5-HT1D receptor [HTR1D] (agonist, full agonist; pKi 8.4; human; PMID 8935801)
4. 5-ht1e receptor [HTR1E] (agonist, full agonist; pKi 8.0; human; PMID 8935801)
5. 5-HT2A receptor [HTR2A] (antagonist; pKi 10.2; human; PMID 18308814)
6. D2 receptor [DRD2] (antagonist; pKi 8.9; human; PMID 18308814)
7. H1 receptor [HRH1] (antagonist; pKi 9.8; human; PMID 8935801)

Ligand: asenapine